Target: AKR1C1
Organism: Homo sapiens
Identifier: Q04828
Protein name: Aldo-keto reductase family 1 member C1

Regulation collected from pathway and interaction resources:
NFE2L2 (Nuclear factor erythroid 2-related factor 2) acts on AKR1C1 [SPIKE; PMID 16478829]
NFE2L2 (Nuclear factor erythroid 2-related factor 2) induces transcription of AKR1C1 [KEGG-MEDICUS, PAZAR, DoRothEA confidence D; PMID 16478829]
hsa-miR-338 targets the mRNA of AKR1C1 [miRTarBase; PMID 38472205]
Binding partners, no direction known: AKR1C1 [HINT, HPRD; PMID 11514561, 26362498]; PTPN3 [HuRI, IntAct; PMID 25416956, 32296183]

Intercellular roles and location: intracellular